MNXR197026: reaction in the MetaNetX namespace

Reaction: 2-hydroxy-3-carboxy-6-methoxy-hexa-2,4-dienoate (MNXM1368569) + H(+) (MNXM1) = 2-hydroxy-6-methoxy-hexa-2,4-dienoate (MNXM1368617) + CO2 (MNXM13)
Mass and charge balanced.
Compounds:
- 2-hydroxy-3-carboxy-6-methoxy-hexa-2,4-dienoate (MNXM1368569; seedM:cpd31923), C8H6O7, charge -2, SMILES COC(=O)CC=C(C(=O)[O-])C(=O)C(=O)[O-]
- H(+) (MNXM1; mnx:PROTON), H, charge 1, SMILES [H+]
- 2-hydroxy-6-methoxy-hexa-2,4-dienoate (MNXM1368617; seedM:cpd32759), C7H7O5, charge -1, SMILES COC(=O)CC=CC(=O)C(=O)[O-]
- CO2 (MNXM13; chebi:16526), CO2, charge 0, SMILES O=C=O
EC numbers: 4.1.1.M8

The same reaction in each source database:
- ModelSEED rxn45714: H+ + 2-hydroxy-3-carboxy-6-methoxy-hexa-2,4-dienoate = CO2 + 2-hydroxy-6-methoxy-hexa-2,4-dienoate
